Possible Homo sapiens genes, matched automatically to the figure's text: PDK1, PDK2, TSC2, TSC1, RHEB, EIF4B, EIF4E, MTOR

Caption: Normally, stimulation of cell surface receptors, including NMDA receptors (NMDARs) and group 1 metabotropic glutamate receptors (mGluRs; such as mGluR5), results in the activation of the phosphoinositide 3-kinase (PI3K),, mammalian target of rapamycin complex 1 (mTORC1; which comprises mTOR bound to regulatory-associated protein of mTOR (RAPTOR)) and extracellular signal-regulated kinase (ERK)signalling pathways in neurons. mTORC1 phosphorylates eukaryotic initiation factor 4E (eIF4E) binding proteins (4E-BPs), including 4E-BP2, the predominant 4E-BP isoform in the mouse brain, which derepresses eIF4E to promote ‘cap’-dependent translation. mTORC1 also phosphorylates and activates p70 S6 kinase 1 (S6K1), which phosphorylates ribosomal protein S6 and eIF4B. Phosphorylation of eIF4B by S6K1 stimulates the helicase activity of eIF4A to promote cap-dependent translation. mTORC1-dependent translation is triggered upstream by a signalling pathway involving PI3K, 3-phosphoinositide-dependent protein kinase 1 (PDK1) and/or PDK2, AKT, tuberous sclerosis 1 (TSC1) and/ or TSC2 and RAS homologue enhanced in brain (RHEB). ERK phosphorylates and activates MAP kinase-interacting serine/threonine-protein kinases (MNKs), which phosphorylate eIF4E to promote translation. This ERK-dependent translation is triggered upstream by a pathway involving RAS, RAF and MAPK/ERK kinase 1 (MEK1). mGluR5 signals to the PI3K–AKT–mTORC1 pathway via HOMER1A, SH3 and multiple ankyrin repeat domains (SHANK) proteins and PI3K enhancer (PIKE), and NMDARs signal to ERK via postsynaptic density protein 95 (PSD95). The protein levels of several targets of the RNA-binding protein fragile X mental retardation protein (FMRP), are increased in fragile X syndrome (FXS). The increased expression of these proteins results in basally elevated PI3K, mTORC1 and ERK signalling and thus increased translation. m7G, 7-methyl-guanosine; PtdIns(4,5)P2, phosphatidylinositol-4,5-bisphosphate; PtdIns(3,4,5)P3, phosphatidylinositol-3,4,5-trisphosphate; UTR, untranslated region. Adapted from REF. , Nature Publishing Group.
Paper: Dysregulation and restoration of translational homeostasis in fragile X syndrome. Joel D. Richter, et al. Nat Rev Neurosci. ;16(10):595-605. PMC4688896, Figure 1
Pathway figure: Dysregulation and restoration of translational homeostasis in fragile X syndrome
